MNXR196829: reaction in the MetaNetX namespace

Reaction: keto-D-tagatose = D-tagatofuranose
Mass and charge balanced.
Compounds:
- keto-D-tagatose (MNXM1364100; chebi:47693), C6H12O6, charge 0, SMILES O=C(CO)[C@@H](O)[C@@H](O)[C@H](O)CO
- D-tagatofuranose (MNXM4557; chebi:49088), C6H12O6, charge 0, SMILES OC[C@H]1OC(O)(CO)[C@@H](O)[C@H]1O

The same reaction in each source database:
- MetaCyc RXN-14810: D-tagatofuranose <=> keto-D-tagatose
